Candidate Homo sapiens genes, from OCR of the figure and alias matching: KLF4, BAX, KLF5

Caption: Models for the dual roles of KLF4 and KLF5 in tumor suppression and oncogenesis. A: KLF4 normally acts as a tumor suppressor through p21Cip1/Kip1-dependent cell cycle arrest. However, in the presence of an oncogenic signal (such as Rasv12), the p21Cip1/Kip1pathway is inactivated, and the anti-apoptotic activity of KLF4 provides a survival advantage, allowing for cellular transformation. B: The pro-proliferative activity of KLF5 contributes to transformation in response to oncogenic signals, such as H- or K-Ras. However, in certain contexts, KLF5 may also possess growth inhibitory activities in the presence of an oncogenic signal that allow it to act as a tumor suppressor, overriding its growth-promoting effects.
Paper: The diverse functions of Krüppel-like factors 4 and 5 in epithelial biology and pathobiology. Beth B. McConnell, et al. Bioessays. ;29(6):549-557. PMC2211634, F3
Pathway figure: Models for the dual roles of KLF4 and KLF5 in tumor suppression and oncogenesis
